Reaction: an electron-transfer quinol (MNXM162252) + a 2-oxo acid = an electron-transfer quinone (MNXM2824) + a (2R)-2-hydroxycarboxylate (MNXM729443)
Not balanced or not checked.

The same reaction in each source database:
- MetaCyc: a (2R)-2-hydroxyfatty acid + an electron-transfer quinone = a 2-oxo acid + an electron-transfer quinol

Names: D-2-hydroxyacid dehydrogenase (quinone)
EC numbers: 1.1.5.10 (D-2-hydroxyacid dehydrogenase (quinone))
Source identifiers: MetaCyc RXN-14931
MetaNetX MNXR119020
